Pathway figure: Inhibitory pathway of PGE2 in effector T cells
Paper: Proinflammatory and Immunoregulatory Roles of Eicosanoids in T Cells. Anna Mari Lone, et al. Front Immunol. 2013;4:130. PMC3671288, F2
Automatic matches of the figure's words to Homo sapiens gene names (unchecked): FOXP3, CD4, LCK, CSK

Caption: Inhibitory pathway of PGE2 in effector T cells. PGE2 mediates Treg inhibition of effector T cell function through a PKA-mediated pathway. (A) In response to continuous antigen exposure, for instance in cancer and HIV, adaptive regulatory T cells express COX-2 and produce PGE2, which stimulates FOXP3 expression in these cells. The Treg-derived PGE2 can signal through the EP2 and EP4 receptors on effector T cells to inhibit the function of these cells through the pathway shown in (B). Binding of PGE2 to its receptors on effector T cells stimulates adenylyl cyclase activity, which increases intracellular cAMP levels and thus activates PKA. Aided by an Ezrin-EBP50-PAG scaffold, PKA phosphorylates Csk, which in turn phosphorylates Lck to inhibit its activity. Lck normally acts to promote TCR signaling; thus Lck inhibition through this PGE2-initiated pathway inhibits TCR signaling in effector T cells.
